Enzyme: aldose beta-D-fructosyltransferase
EC 2.4.1.162
Class: Transferases > Glycosyltransferases > Hexosyltransferases
Systematic name: alpha-D-aldosyl-beta-D-fructoside:aldose 1-beta-D-fructosyltransferase

Reaction
- alpha-D-aldosyl1 beta-D-fructoside + D-aldose2 = D-aldose1 + alpha-D-aldosyl2 beta-D-fructoside

Reactions in KEGG
- alpha-D-Aldosyl beta-D-fructoside + D-Aldose <=> D-Aldose + alpha-D-Aldosyl beta-D-fructoside (R04422)

Substrates
- alpha-D-aldosyl1 beta-D-fructoside; D-aldose2

Products
- D-aldose1; alpha-D-aldosyl2 beta-D-fructoside

History
- EC 2.4.1.162 created 1989, modified 1999

References
- Cheetham PSJ et al. Synthesis of novel disaccharides by a newly isolated fructosyl transferase from Bacillus subtilis. Enzyme Microb Technol 11:212-219 (1989)
